Caption: TCS connectors can promote activation of response regulators and sensor kinases. (A) The connector-mediated pathway from S. enterica. The low Mg2+ signal activates the PhoP/PhoQ TCS, which triggers the expression of the connector PmrD. PmrD binds to the phosphorylated form of the response regulator PmrA, thereby protecting it from dephosphorylation. PmrA-P binds to DNA and regulates its target promoters. PmrA-P represses transcription of the pmrD gene, thus establishing a negative feedback loop controlling PmrD expression. The PmrA/PmrB TCS can be activated directly by the Fe3+ signal. (B) The B1500 protein from E. coli connects the EvgA/EvgS and PhoP/PhoQ TCSs. In response to an unknown signal, the EvgA/EvgS system triggers the expression of B1500, which interacts with the sensor kinase PhoQ, thereby promoting activation of PhoP and resulting in transcription of PhoP-activated genes.
Paper: Signal integration in bacterial two-component regulatory systems. Alexander Y. Mitrophanov, et al. Genes Dev. 2008 Oct 1;22(19):2601-2611. PMC2751022, F3
Pathway figure: TCS connectors can promote activation of response regulators and sensor kinases
